myristoyl-D-asparaginyl-butan-2-aminyl-malonyl-1-aminocyclopropane-1-carboxyl-acetyl-aminomethyl-1,3-thiazole-4-carboxy-glycyl-[ClbK polyketide synthase] (cpd48644) in ModelSEED biochemistry

formula C52H83N10O17PR2S2, charge 0; SMILES *[NH2+][C@@H](COP(=O)([O-])OCC(C)(C)[C@@H](O)C(=O)NCCC(=O)NCCSC(=O)[C@H](N)C(=O)c1csc(CNC(=O)CC(=O)C2(NC(=O)CC(=O)CC[C@H](C)NC(=O)[C@@H](CC(N)=O)NC(=O)CCCCCCCCCCCCC)CC2)n1)C(*)=O

MetaCyc C14-N-but-mal-Cyclo-Ac-G-C-G-ClbK-PKS

Formed in:
- NADP + aminomalonyl-[ClbK polyketide synthase] + myristoyl-D-asparaginyl-butan-2-aminyl-malonyl-1-aminocyclopropane-1-carboxyl-acetyl-aminomethyl-4,5-dihydro-1,3-thiazole-4-carboxyl-[ClbJ non-ribosomal peptide synthase] <=> NADPH + CO2 + H+ + myristoyl-D-asparaginyl-butan-2-aminyl-malonyl-1-aminocyclopropane-1-carboxyl-acetyl-aminomethyl-1,3-thiazole-4-carboxy-glycyl-[ClbK polyketide synthase] + a holo [ClbJ non-ribosomal peptide synthase] (rxn57641)
Consumed in:
- NADP + myristoyl-D-asparaginyl-butan-2-aminyl-malonyl-1-aminocyclopropane-1-carboxyl-acetyl-aminomethyl-1,3-thiazole-4-carboxy-glycyl-[ClbK polyketide synthase] + L-cysteinyl-[ClbK polyketide synthase] <=> H2O + NADPH + 2 H+ + myristoyl-D-asparaginyl-butan-2-aminyl-malonyl-1-aminocyclopropane-1-carboxyl-acetyl-aminomethyl-1,3-thiazole-4-carboxy-2-(aminomethyl)-1,3-thiazole-4-carboxyl-[ClbK polyketide synthase] + a holo [ClbK polyketide synthase] (rxn58200)